Bhlhe22 (MGI:MGI:1930001)
Organism: Mus musculus
Type: Gene Ontology causal activity model

Annotated activities:
- Bhlhe22 has DNA-binding transcription factor activity, RNA polymerase II-specific; input Zbtb18 [mutant phenotype: PMID 22284184]
- Bhlhe22 has DNA-binding transcription factor activity, RNA polymerase II-specific; input Bhlhe22 [mutant phenotype: PMID 22284184]
- Bhlhe22 has DNA-binding transcription factor activity, RNA polymerase II-specific; input Cdh11 [mutant phenotype: PMID 22284184]
- Bhlhe22 has chromatin binding [direct assay: PMID 22284184]
- Bhlhe22 has identical protein binding; input Bhlhe22 [physical interaction: PMID 22284184]
- Bhlhe22 acts causally upstream of or within retinal bipolar neuron differentiation (occurs in retina inner nuclear layer; results in acquisition of features of retinal bipolar neuron) [mutant phenotype: PMID 17092954]
- Bhlhe22 acts causally upstream of or within negative regulation of DNA-templated transcription [mutant phenotype: PMID 22284184]
- Bhlhe22 acts causally upstream of or within anterior commissure morphogenesis [mutant phenotype: PMID 22284184]
- Bhlhe22 acts causally upstream of or within neuron differentiation (occurs in retina inner nuclear layer; results in acquisition of features of GABAergic neuron) [mutant phenotype: PMID 17092954]
- Bhlhe22 acts causally upstream of or within cerebral cortex regionalization [mutant phenotype: PMID 23431145]
- Bhlhe22 acts causally upstream of or within retina morphogenesis in camera-type eye [mutant phenotype: PMID 17092954]
- Bhlhe22 acts causally upstream of or within central nervous system projection neuron axonogenesis (occurs in hippocampal commissure) [mutant phenotype: PMID 22284184]
- Bhlhe22 acts causally upstream of or within neuron differentiation (occurs in retina inner nuclear layer; results in acquisition of features of amacrine cell) [mutant phenotype: PMID 17092954]
- Bhlhe22 acts causally upstream of or within corticospinal tract morphogenesis [mutant phenotype: PMID 22284184]
- Bhlhe22 acts causally upstream of or within corpus callosum morphogenesis [mutant phenotype: PMID 22284184]
- Bhlhe22 has protein binding; input Prdm8 [physical interaction: PMID 22284184]
Other statements:
- Bhlhe22 (located in nucleus (part of neuron)) [direct assay: PMID 22284184]